Unknown, floral abscission zone
Arabidopsis thaliana, GreenCells

Tissue: floral abscission zone

Markers from single-cell data (lncRNA) (7):
- STRG.17604
- AT2G21187 (ncRNA)
- AT1G67365 (ncRNA)
- STRG.8298
- STRG.20123
- ATHA_LNC000173
- STRG.21711
